SynGO synapse annotation of Ap3d1
Organism: Rattus norvegicus
Type: Gene Ontology causal activity model
Rationale: fig4:reserve pool replenishment inhibited. fig6:exocytosis not affected. fig7:bulk endocytosis not affected. rat primary neuronal cultures, rat cerebellar granule neurons. Antibody Anti-AP-1-gamma from BD Biosciences. 11/12/2017 Pim The AP-3D shRNA's (ACAAAGTGTTCCTCAAGTA, CTATCATCCTGGAGAATCA) were traced back to rat Ap3d1 gene via blast analysis.. Experimental description: "Preparation, transfections, and immunofluorescence studies of rat cerebellar granule neurons (prepared from 7-d-old pups of either sex) were carried out according to previously described protocols (Tan et al., 2003; Clayton et al., 2009)."
Gene products: Ap3d1

Annotated activities:
1. activity of Ap3d1 [PMID 22539861]
   part of: synaptic vesicle budding from endosome (occurs in cerebellum) [PMID 22539861]